Target family: Hydrolases & Lipases
Class: enzyme

Members:
1. acetylcholinesterase (Yt blood group): ACHE (acetylcholinesterase (Yt blood group))
2. butyrylcholinesterase: BCHE (butyrylcholinesterase)
3. diacylglycerol lipase α: DAGLA (diacylglycerol lipase alpha)
4. diacylglycerol lipase β: DAGLB (diacylglycerol lipase beta)
5. carboxylesterase 1: CES1 (carboxylesterase 1)
6. carboxylesterase 2: CES2 (carboxylesterase 2)
7. ectonucleoside triphosphate diphosphohydrolase 1: ENTPD1 (ectonucleoside triphosphate diphosphohydrolase 1)
8. ectonucleoside triphosphate diphosphohydrolase 2: ENTPD2 (ectonucleoside triphosphate diphosphohydrolase 2)
9. epoxide hydrolase 2: EPHX2 (epoxide hydrolase 2)
10. Fatty acid amide hydrolase: FAAH (fatty acid amide hydrolase)
11. Leukotriene A4 hydrolase: LTA4H (leukotriene A4 hydrolase)
12. lipase E, hormone sensitive type: LIPE (lipase E, hormone sensitive type)
13. lipase G, endothelial type: LIPG (lipase G, endothelial type)
14. lysophospholipase 1: LYPLA1 (lysophospholipase 1)
15. lysophospholipase 2: LYPLA2 (lysophospholipase 2)
16. monoacylglycerol lipase: MGLL (monoglyceride lipase)
17. nudix hydrolase 7: NUDT7 (nudix hydrolase 7)
18. neuraminidase 1: NEU1 (neuraminidase 1)
19. neuraminidase 2: NEU2 (neuraminidase 2)
20. O-GlcNAcase: OGA (O-GlcNAcase)
21. pancreatic lipase: PNLIP (pancreatic lipase)
22. patatin like domain 2, triacylglycerol lipase: PNPLA2 (patatin like domain 2, triacylglycerol lipase)
23. patatin like domain 3, 1-acylglycerol-3-phosphate O-acyltransferase: PNPLA3 (patatin like domain 3, 1-acylglycerol-3-phosphate O-acyltransferase)
24. PLA2-G7: PLA2G7 (phospholipase A2 group VII)
25. sPLA2-2A: PLA2G2A (phospholipase A2 group IIA)
26. PLD2: PLD2 (phospholipase D2)
27. vanin 1: VNN1 (vanin 1)